palmidrol
Sus scrofa, Comparative Toxicogenomics Database, MeSH C005958

Effects on cell and tissue processes:
- [Bungarotoxins affects metabolic process] which results in increased abundance of palmidrol, in Serum (PMID 34343594)
